microRNA: hsa-miR-2277-3p
Species: Homo sapiens
Database: miRTarBase
Content: experimentally tested microRNA to target interactions; genes are those of the organism named

Weak evidence from HITS-CLIP, PMID 19536157 (2):
MSX2, TLL2

Weak evidence from HITS-CLIP, PMID 23313552 (4):
CHST2 MGRN1 TBPL1 TM9SF3

Weak evidence from HITS-CLIP, PMID 23706177 (2):
- CA5B (carbonic anhydrase 5B)
- RBM28 (RNA binding motif protein 28)

Weak evidence from HITS-CLIP, PMID 23824327 (12):
FPR1, RNASEH2B, TRPC4AP, NODAL, ATOH8, UPF3A, MUC4, CRY2, TSC22D2, PAPOLA, BACE2, ELOF1

Weak evidence from HITS-CLIP, PMID 28735896 (1):
- REG3A (regenerating family member 3 alpha)

Weak evidence from PAR-CLIP, PMID 20371350 (2):
- CC2D1B (coiled-coil and C2 domain containing 1B)
- PRC1 (protein regulator of cytokinesis 1)

Weak evidence from PAR-CLIP, PMID 21572407 (3):
GFPT1, PRKACB, SSU72

Weak evidence from PAR-CLIP, PMID 22012620 (1):
- CNNM2 (cyclin and CBS domain divalent metal cation transport mediator 2)

Weak evidence from PAR-CLIP, PMID 22100165 (4):
ADM, CELF1, PRLR, STAG1

Weak evidence from PAR-CLIP, PMID 22291592 (2):
- IL4R (interleukin 4 receptor)
- INO80B (INO80 complex subunit B)

Weak evidence from PAR-CLIP, PMID 23446348 (3):
- POFUT1 (protein O-fucosyltransferase 1)
- PPP6R3 (protein phosphatase 6 regulatory subunit 3)
- TXNIP (thioredoxin interacting protein)

Weak evidence from PAR-CLIP, PMID 23592263 (11):
GZMM, HIC2, TM6SF2, FBLN5, CERS1, SCAMP4, KLHL21, CCL22, SLC12A5, RCC2, SLC9A3

Weak evidence from PAR-CLIP, PMID 24398324 (1):
- EPHB4 (EPH receptor B4)

Weak evidence from PAR-CLIP, PMID 26701625 (7):
LDLR, POTEG, PKD1, LINC03040, POTEM, ING4, ACBD7

Weak evidence from PAR-CLIP, PMID 27292025 (4):
AGO2, PFKL, ANKMY1, CDKN1A
